Regulon: SO3277 regulon
Species: Shewanella sp ANA-3
Database: RegPrecise 3
Biological process: Multidrug resistance
Regulator family: TetR
Regulator locus tag: Shewana3_1297
Regulog: SO3277 - Shewanellaceae
Regulator type: Transcription factor
Regulation mode: repressor
Size: 3 genes in 2 operons
Method: comparative genomics reconstruction; positions are relative to the first gene's start codon

Regulated operons:
Operon SO3278-SO3279
  Sites: AATAGACTAGACAGTCTAGT at -88 (score 6.7); ACTAGACTAGCAAGTCTAGT at -60 (score 6.5)
  SO3278 (Shewana3_1296): RND family efflux transporter MFP subunit
  SO3279 (Shewana3_1295): acriflavine/multidrug efflux protein, AcrB/AcrD/AcrF family
Operon SO3277
  Sites: ACTAGACTTGCTAGTCTAGT at -97 (score 6.5); ACTAGACTGTCTAGTCTATT at -69 (score 6.7)
  SO3277 (Shewana3_1297): Transcriptional regulator, TetR family
